A human signalling or metabolic network element (an asterisk marks a variant)

[Definition]
Glc-1P -- UGP2 >> (GYG1/2+GYS1/2) >> GBE1 -> Glycogen

[Steps]
1) Glc-1P (D-Glucose 1-phosphate) is converted or moved to Glycogen (Starch) by UGP2, then (GYG1/2+GYS1/2) ((GYG1, GYG2)+(GYS1, GYS2)), then GBE1.

[Metabolites]
D-Glucose 1-phosphate (C00103)
Glycogen (C00369)

[Genes]
UGP2; UDP-glucose pyrophosphorylase 2 (GeneID 7360)
GYG1; glycogenin 1 (GeneID 2992)
GYG2; glycogenin 2 (GeneID 8908)
GYS1; glycogen synthase 1 (GeneID 2997)
GYS2; glycogen synthase 2 (GeneID 2998)
GBE1; 1,4-alpha-glucan branching enzyme 1 (GeneID 2632)

Name of this network: Glycogen biosynthesis
KEGG network element N00713, Homo sapiens
Type: Reference

[Network maps]
Glycogen metabolism (nt06017)

[Pathways]
Starch and sucrose metabolism (hsa00500)
